Pathway figure: A CENTRAL ROLE FOR INDUCIBLE HEAT SHOCK PROTEIN 70 IN AUTOIMMUNE VITILIGO
Paper: A CENTRAL ROLE FOR INDUCIBLE HEAT SHOCK PROTEIN 70 IN AUTOIMMUNE VITILIGO. Jeffrey A. Mosenson, et al. Exp Dermatol. ;22(9):566-569. PMC3745819, F1
Possible Homo sapiens genes, matched automatically to the figure's text: CD40, CD80, CD83, CD86, CD4

Caption: Under [1], melanocytes are exposed to stressors that [2] compromise their physiology and lead to generation of ROS. [3] Melanocytes secrete/release HSP70 (in part chaperoning melanocyte-specific antigens) which [4] activates DC that migrate to skin-draining lymph nodes to [5] recruit CD4 and, particularly, CD8 T cells which [6] kill remaining melanocytes by the perforin/granzyme pathway. We propose to [7] apply mutant HSP70iQ435A to block HSP70 from activating and perpetuating autoimmunity and associated depigmentation, allowing [8] melanocyte stem cells to differentiate and migrate to depigmented areas of the skin during repigmentation.
